FAM106A (Homo sapiens): relations recorded in Comparative Toxicogenomics Database
Gene-to-gene relations here were derived automatically, often by joining two papers through a shared chemical. They need not mean that one gene acts on the other.

FAM106A is affected by CGP 52608 [PMID 28238834]; Mercury [PMID 16823088]; Phosphorus [PMID 17715259]; acrylamide [PMID 32763439]; aflatoxin B1 [PMID 27153756]; formaldehyde [PMID 27664576]; lead diacetate [PMID 22839698]; levonorgestrel [PMID 19074003]; paracetamol [PMID 26690555]; perfluorooctanoic acid [PMID 36326898]; silicon dioxide [PMID 25895662]; testosterone undecanoate [PMID 19074003]; valproic acid [PMID 29154799]; zinc protoporphyrin [PMID 22839698].
FAM106A is in a complex with RORA.